Text mining of the figure suggests these Homo sapiens genes: PTEN, PGAM5, KEAP1, G6PD, GC

Caption: Schematic representation of pathways influencing Nrf2 build-up and its downstream pathways. PI3K-Akt pathway prevents non-Keap1 degradation of Nrf2, p62/SQSTM pathway inhibits Keap1 to facilitate nuclear translocation of Nrf2, AMPK pathway leads to Nrf2 build-up by Nrf2 serine 588 phosphorylation, disrupted TCA cycle leads to diminished levels of Nrf2. Nrf2 increases glucose uptake and facilitates PPP, breaks down lipid, and diminishes tumorigenesis in cells. However, Nrf2 leads to increased cell proliferation and decreased chemotherapeutic responsiveness in cancer cells. Keap1 forms complex with PGAM5 and under oxidative stress leads to cell death. Arrows indicate downstream processes, flat-headed line indicates inhibition. TCA, tricarboxylic acid; PGAM5, phosphoglycerate mutase family member 5; PPP, pentose phosphate pathway
Paper: Nrf2/Keap1/ARE regulation by plant secondary metabolites: a new horizon in brain tumor management. Saikat Dewanjee, et al. Cell Commun Signal. 2024;22(NA). PMC11476647, F2
Pathway figure: Pathways influencing Nrf2 build-up and its downstream pathways
